EC 2.6.1.23: 4-hydroxyglutamate transaminase

Other names: 4-hydroxyglutamate aminotransferase
Class: Transferases (EC 2.-.-.-) > Transferring nitrogenous groups (EC 2.6.-.-) > Transaminases (EC 2.6.1.-)
Reaction catalysed:
- (4S)-4-hydroxy-L-glutamate + 2-oxoglutarate = (4R)-4-hydroxy-2-oxoglutarate + L-glutamate
Rhea reactions: (4S)-4-hydroxy-L-glutamate + 2-oxoglutarate = (4R)-4-hydroxy-2-oxoglutarate + L-glutamate (RHEA:31235)
Comments:
- The enzyme participates in a degradation pathway of trans-4-hydroxy-L-proline, a compound that contributes to the stability of the collagen triple helix.
- Oxaloacetate can replace 2-oxoglutarate.
- This enzyme may be identical with EC 2.6.1.1.
